Organism: Pelotomaculum thermopropionicum (strain DSM 13744 / JCM 10971 / SI)

Sub-pathway: D-glyceraldehyde 3-phosphate and beta-D-fructose 6-phosphate from D-ribose 5-phosphate and D-xylulose 5-phosphate (non-oxidative stage)
Step 2 of 3: Transaldolase, gene tal (PTH_2837), UniProt A5CYD0, EC 2.2.1.2
  D-sedoheptulose 7-phosphate + D-glyceraldehyde 3-phosphate = D-erythrose 4-phosphate + beta-D-fructose 6-phosphate [RHEA:17053]
  Location: Cytoplasm
  Function: Transaldolase involved in the non-oxidative phase in the pentose phosphate pathway. Catalyzes the reversible conversion of sedoheptulose-7-phosphate and D-glyceraldehyde 3-phosphate into erythrose-4-phosphate and beta-D-fructose 6-phosphate. Transaldolase is important for the balance of metabolites in the pentose-phosphate pathway.
  Evidence for the pathway: by sequence model

Pathway: pentose phosphate pathway (carbohydrate degradation) in Pelotomaculum thermopropionicum (strain DSM 13744 / JCM 10971 / SI).
